Schematic representation of plastidial TAG biosynthetic pathway in P
Occurrence of plastidial triacylglycerol synthesis and the potential regulatory role of AGPAT in the model diatom Phaeodactylum tricornutum. Srinivasan Balamurugan, et al. Biotechnol Biofuels. 2017;10:97. PMC5397801, F7

Schematic representation of plastidial TAG biosynthetic pathway in P. tricornutum and the regulatory role of PtAGPAT1. Red font represents the enzymes; black font represents the metabolites. ACCase acetyl-CoA carboxylase, MCAT malonyl CoA-acyl carrier protein transacylase, KAS 3-ketoacyl-ACP synthase; KAR 3-ketoacyl-ACP reductase, HD 3-hydroxyacyl-ACP dehydratase, ENR enoyl-ACP reductase, FAT fatty acyl-ACP thioesterase, LACS long-chain acyl-CoA synthetas, GPAT Glycerol-3-phosphate acyltransferase, AGPAT 1-acyl-sn-glycerol-3-phosphate acyltransferase, PAP phosphatidic acid phosphatase, DGAT diacylglycerol acyltransferase, G-3-P glycerol-3-phosphate, LPA lysophosphatidic acid, PA phosphatidic acid, DAG diacylglycerol, TAG triacylglycerol, Pg plastoglobuli, LD lipid droplet
